Receptor: EPHA3
Organism: Homo sapiens
Protein name: Ephrin type-A receptor 3

Ligands in cell-cell communication lists:
- EFNA5 (Ephrin-A5): listed by Baccin 2019 (via LIANA), CellCall (via LIANA), CellChatDB (via LIANA), CellChatDB v2, CellPhoneDB v5, CellTalkDB, Cellinker (via LIANA), ConnectomeDB2025, EMBRACE (via LIANA), HPMR (via LIANA), ICELLNET (via LIANA), ICELLNET v2, LIANA consensus, LRdb, NicheNet v1, NicheNet v2, OmniPath ligrecextra, Pavlicev 2017, Ramilowski 2015, Raredon 2019, connectomeDB2020, iTALK; EPHA signalling; cell-cell contact; Signaling by Ephrin; ligand-receptor; Growth factor: Ephrins; plasma membrane ligand; literature supported; stimulation; Ephrins; PMID 15114347, 24003208, 11114742, 9330863, 9751130, 9195962, 9245480, 20697431, 22568954, 25993310, 22242939, 19823572, 21071413, 9576626, 33961781, 18988627, 23331499
- EFNA1 (Ephrin-A1): listed by Baccin 2019 (via LIANA), CellCall (via LIANA), CellChatDB (via LIANA), CellChatDB v2, CellPhoneDB v5, CellTalkDB, Cellinker (via LIANA), ConnectomeDB2025, EMBRACE (via LIANA), ICELLNET v2, LIANA consensus, LRdb, NicheNet v1, NicheNet v2, OmniPath ligrecextra, Pavlicev 2017, Ramilowski 2015, Raredon 2019, connectomeDB2020, iTALK; EPHA signalling; cell-cell contact; Signaling by Ephrin; ligand-receptor; Growth factor: Ephrins; plasma membrane ligand; inferred from the human pair; literature supported; stimulation; Ephrins; PMID 15114347, 24003208, 11114742, 9330863, 8070404, 22568954, 21071413, 9576626, 9195962, 18988627, 23331499
- EFNA4 (Ephrin-A4): listed by Baccin 2019 (via LIANA), CellCall (via LIANA), CellChatDB (via LIANA), CellChatDB v2, CellPhoneDB v5, CellTalkDB, Cellinker (via LIANA), ConnectomeDB2025, EMBRACE (via LIANA), ICELLNET (via LIANA), ICELLNET v2, LIANA consensus, LRdb, NicheNet v1, NicheNet v2, OmniPath ligrecextra, Pavlicev 2017, Ramilowski 2015, connectomeDB2020, iTALK; EPHA signalling; cell-cell contact; Signaling by Ephrin; ligand-receptor; Growth factor: Ephrins; plasma membrane ligand; inferred from the human pair; literature supported; stimulation; PMID 15114347, 24003208, 8755474, 11114742, 22568954, 28589441, 23331499, 9576626, 9195962
- EFNA2 (Ephrin-A2): listed by Baccin 2019 (via LIANA), CellCall (via LIANA), CellChatDB (via LIANA), CellChatDB v2, CellPhoneDB v5, CellTalkDB, Cellinker (via LIANA), ConnectomeDB2025, EMBRACE (via LIANA), ICELLNET v2, LIANA consensus, LRdb, NicheNet v1, NicheNet v2, OmniPath ligrecextra, Pavlicev 2017, Ramilowski 2015, connectomeDB2020, iTALK; EPHA signalling; cell-cell contact; Signaling by Ephrin; ligand-receptor; Growth factor: Ephrins; plasma membrane ligand; inferred from the human pair; literature supported; PMID 15114347, 24003208, 11114742, 9330863, 9751130, 22568954
- EFNA3 (Ephrin-A3): listed by Baccin 2019 (via LIANA), CellCall (via LIANA), CellChatDB (via LIANA), CellChatDB v2, CellPhoneDB v5, CellTalkDB, Cellinker (via LIANA), ConnectomeDB2025, EMBRACE (via LIANA), ICELLNET v2, LIANA consensus, LRdb, NicheNet v1, NicheNet v2, OmniPath ligrecextra, Pavlicev 2017, Ramilowski 2015, connectomeDB2020, iTALK; EPHA signalling; cell-cell contact; Signaling by Ephrin; ligand-receptor; Growth factor: Ephrins; plasma membrane ligand; literature supported; stimulation; PMID 15114347, 24003208, 11114742, 9330863, 22568954, 24348920, 9267020, 23331499, 9195962
- EFNB2 (Ephrin-B2): listed by Baccin 2019 (via LIANA), CellTalkDB, Cellinker (via LIANA), ConnectomeDB2025, EMBRACE (via LIANA), LIANA consensus, LRdb, NicheNet v1, NicheNet v2, OmniPath ligrecextra, Ramilowski 2015, connectomeDB2020, iTALK; plasma membrane ligand; inferred from the human pair; literature supported; predicted; stimulation; PMID 8559144, 9195962, 32589946, 23331499
- ADAM10 (Disintegrin and metalloproteinase domain-containing protein 10): listed by Baccin 2019 (via LIANA), CellTalkDB, ConnectomeDB2025, EMBRACE (via LIANA), LIANA consensus, LRdb, NicheNet v2, OmniPath ligrecextra, Ramilowski 2015, connectomeDB2020, iTALK; plasma membrane ligand; literature supported; PMID 16239146, 19823572
- EFNB1 (Ephrin-B1): listed by Cellinker (via LIANA), NicheNet v1, NicheNet v2; predicted
- EFNB3 (Ephrin-B3): listed by Cellinker (via LIANA), NicheNet v1, NicheNet v2; predicted
- 24-Epibrassinolide: listed by MetaLinksDB; metabolite binding; score 339
- ADP: listed by MetaLinksDB; metabolite binding; score 955
- CD274 (Programmed cell death 1 ligand 1): listed by NicheNet v2
- Calcium: listed by MetaLinksDB; metabolite binding; score 800
- Fumaric acid: listed by MetaLinksDB; metabolite binding; score 428
- Glycerol: listed by MetaLinksDB; metabolite binding; score 837
- HLA-DRA (HLA class II histocompatibility antigen, DR alpha chain): listed by NicheNet v1; predicted
- L-2,4-diaminobutyric acid: listed by MetaLinksDB; metabolite binding; score 428
- Sulfate: listed by MetaLinksDB; metabolite binding; score 800
- beta-Sitostenone: listed by MetaLinksDB; metabolite binding; score 428